Parathion
organism not stated, Comparative Toxicogenomics Database, MeSH D010278

Parathion results in decreased activity of protein:
- ACHE (PMID 21251949)

Parathion results in increased activity of protein:
- NR1I3 (PMID 20573718)
